MNXR171715: reaction in the MetaNetX namespace

Reaction: O2 + 1-O-methyl-20-hydroxy-(5Z,8Z,11Z,14Z)-eicosatetraenoate = 1-O-methyl-8-hydroperoxy-20-hydroxy-(5Z,9E,11Z,14Z)-eicosatetraenoate
Mass and charge balanced.

The same reaction in each source database:
- Rhea 61876: 1-O-methyl-20-hydroxy-(5Z,8Z,11Z,14Z)-eicosatetraenoate + O2 = 1-O-methyl-8-hydroperoxy-20-hydroxy-(5Z,9E,11Z,14Z)-eicosatetraenoate
